# carboxypeptidase T
KEGG ortholog K05996
Symbol: cpt
EC: 3.4.17.18

Functional classification:
KEGG Orthology (KO) > Brite Hierarchies > Protein families: metabolism > Peptidases and inhibitors
Enzymes > 3. Hydrolases > 3.4  Acting on peptide bonds (peptidases) > 3.4.17  Metallocarboxypeptidases > 3.4.17.18  carboxypeptidase T
Peptidases and inhibitors > Metallo peptidases > Family M14: carboxypeptidase A family

Cross-references:
GO: 0004181

References:
Stepanov VM. Carboxypeptidase T. Methods Enzymol 248:675-83 (1995) PMID:7674954
